(Gal)1 (Glc)1 (Cer)1
KEGG glycan G11612

[Properties]
Mass: 324.3 (Cer)
Composition: (Gal)1 (Glc)1 (Cer)1

[Cross-references]
GlyTouCan: G92177ZW
JCGGDB: JCGG-STR025218

[References]
Iriko H et al. Chemical structures and immunolocalization of glycosphingolipids isolated from Diphyllobothrium hottai adult worms and plerocercoids. Eur J Biochem 269:3549-59 (2002) PMID:12135495
